Candidate Homo sapiens genes, from OCR of the figure and alias matching: CDK4, EGFR, TSC2, RHEB, MTOR

Caption: A non-canonical function of CDK4/6 that can be exploited for therapeutic benefit. Left: In a drug-resistant HER2-positive breast cancer cell, CDK4 phosphorylates RB and also interacts with TSC2. CDK4 activity enhances mTOR activity, leading to feedback suppression of upstream receptor tyrosine kinases (RTKs). Middle: When the cell is treated with a CDK4/6 inhibitor (red arrows), RB phosphorylation declines, suppressing cell proliferation. TSC2 phosphorylation also declines, reducing mTOR activity and relieving feedback inhibition on RTKs. Right: A CDK4/6 inhibitor- treated cell is thus primed to the effect of anti-HER2 therapy (e.g. lapatinib, trastuzumab). Combination therapy leads to more potent shutdown of mTOR activity and the combined mTOR/RB suppression enhances therapeutic effect. (Modified from Goel et al, Cancer Cell 2016 [])
Paper: CDK4/6 inhibition: the late harvest cycle begins. Shom Goel, et al. Oncotarget. 2016 Aug 2;7(31):48854-48856. PMC5226473, F1
Pathway figure: CDK4/6 inhibition: the late harvest cycle begins
